Drug: Stirofos (USAN)
KEGG drug D05929

Properties
  Formula: C10H9Cl4O4P
  Exact mass: 363.8993
  Mol weight: 365.96

Efficacy
  Insecticide (veterinary)

Comment
  Organophosphorus insecticide
  Same as: C14513

Cross-references
  CAS: 22248-79-9
  PubChem: 47207587
  LigandBox: D05929
  NIKKAJI: J87.299G
